PIAS3: innate immunity interactions
Curated in InnateDB. Organism: Homo sapiens.

- GEMIN4 physically interacts with PIAS3 (physical interaction). two hybrid, PMID 12869526; two hybrid, PMID 21988832
- PIAS3 interacts with RELA (physical association). coimmunoprecipitation, T cell, T-lymphocyte cell line, PMID 20547752; affinity chromatography technology, PMID 15140884
- PIAS3 physically interacts with STAT3 (physical interaction). coimmunoprecipitation, liver cancer cell, PMID 9388184; two hybrid, PMID 21988832